Germ cell development enabled by blm Drer
GO-CAM causal activity model. Organism: Danio rerio.
Gene products: blm

Activities:
1. activity of blm [PMID 35436990]
   is causally upstream of or within germ cell development [PMID 35436990]

2. activity of blm [PMID 35436990]
   is causally upstream of or within meiotic cell cycle [PMID 35436990]
Other statements:
- blm
- germ cell development
- molecular_function